MNXR100320: Sn-Glycerol 3-phosphate transport via ABC system

Reaction: H(+) (MNXM1) [side 1] + ADP (MNXM40333) [side 1] + sn-glycerol 3-phosphate (MNXM66) [side 1] + phosphate (MNXM9) [side 1] = ATP (MNXM3) [side 1] + sn-glycerol 3-phosphate (MNXM66) [side 2] + H2O (WATER) [side 1]
Mass and charge balanced. Transport between compartments.
Compounds:
- H(+) (MNXM1; mnx:PROTON), H, charge 1, SMILES [H+]
- ADP (MNXM40333; chebi:456216), C10H12N5O10P2, charge -3, SMILES NC1=NC=NC2=C1N=CN2[C@@H]1O[C@H](COP(=O)([O-])OP(=O)([O-])[O-])[C@@H](O)[C@H]1O
- sn-glycerol 3-phosphate (MNXM66; chebi:57597), C3H7O6P, charge -2, SMILES O=P([O-])([O-])OC[C@H](O)CO
- phosphate (MNXM9; chebi:43474), HO4P, charge -2, SMILES [H]OP(=O)([O-])[O-]
- ATP (MNXM3; chebi:30616), C10H12N5O13P3, charge -4, SMILES NC1=NC=NC2=C1N=CN2[C@@H]1O[C@H](COP(=O)([O-])OP(=O)([O-])OP(=O)([O-])[O-])[C@@H](O)[C@H]1O
- H2O (WATER; mnx:WATER), H2O, charge 0, SMILES [H]O[H]
EC numbers: 3.6.3.20 (Transferred entry: 7.6.2.10); 7.6.2.10 (ABC-type glycerol 3-phosphate transporter); 7.6.2.j

The same reaction in each source database:
- BiGG GLYC3Pabc (Sn-Glycerol 3-phosphate transport via ABC system): ADP C10H12N5O10P2 [cytosol] + Glycerol 3-phosphate [cytosol] + H+ [cytosol] + Phosphate [cytosol] = ATP C10H12N5O13P3 [cytosol] + H2O H2O [cytosol] + Glycerol 3-phosphate [extracellular]
- BiGG GLYC3Pabcpp (Sn-Glycerol 3-phosphate transport via ABC system (periplasm)): ADP C10H12N5O10P2 [cytosol] + Glycerol 3-phosphate [cytosol] + H+ [cytosol] + Phosphate [cytosol] = ATP C10H12N5O13P3 [cytosol] + H2O H2O [cytosol] + Glycerol 3-phosphate [periplasm]
- MetaCyc ABC-34-RXN: ATP [inside] + sn-glycerol 3-phosphate [outside] + H2O [inside] => ADP [inside] + phosphate [inside] + sn-glycerol 3-phosphate [inside] + H+ [inside]
- ModelSEED rxn05158 (ATP phosphohydrolase (glycerol-3-phosphate-importing); 3.6.3.20-RXN.ce; ABC-34-RXN.cp; glycerol-3-phosphate-transporting ATPase; sn-Glycerol 3-phosphate transport via ABC system; sn-Glycerol ABC transport): H2O [inside] + ATP [inside] + Glycerol-3-phosphate [outside] = ADP [inside] + Phosphate [inside] + H+ [inside] + Glycerol-3-phosphate [inside]
- ModelSEED rxn08641 (ABC-34-RXN.cp; ATP phosphohydrolase (glycerol-3-phosphate-importing); glycerol-3-phosphate-transporting ATPase; sn-Glycerol 3-phosphate transport via ABC system; sn-Glycerol ABC transport): H2O [inside] + ATP [inside] + Glycerol-3-phosphate [outside] = ADP [inside] + Phosphate [inside] + H+ [inside] + Glycerol-3-phosphate [inside]
- VMH GLYC3Pabc: Water [cytosol] + ATP [cytosol] + Glycerol 3-phosphate [extracellular] => h [cytosol] + ADP [cytosol] + hydrogenphosphate [cytosol] + Glycerol 3-phosphate [cytosol]
- VMH GLYC3Pabcpp: Water [cytosol] + ATP [cytosol] + Glycerol 3-phosphate [periplasm] => h [cytosol] + ADP [cytosol] + hydrogenphosphate [cytosol] + Glycerol 3-phosphate [cytosol]
